A lipid-related gene of Saccharomyces cerevisiae S288c (LIPID MAPS Proteome Database).

EC Number: 3.2.1.58
KEGG pathways: Starch and sucrose metabolism
GO function: glucan exo-1,3-beta-glucosidase activity (IDA)
GO process: ascospore formation (IMP); carbohydrate metabolic process (IEA); cell wall organization (IEA)
GO component: ascospore wall (IDA); extracellular region (IEA); fungal-type cell wall (IMP)
Domains: Glyco_hydro_5; Glyco_hydro_5_CS; Glycoside hydrolase superfamily; Glycoside hydrolase, catalytic domain

Together, these records describe SPR1, Spr1p (Saccharomyces cerevisiae S288c).